Deconvoluting the Complexity of Reactive Oxygen Species (ROS) in Neurodegenerative Diseases
Deconvoluting the Complexity of Reactive Oxygen Species (ROS) in Neurodegenerative Diseases. Yuxin Zhou, et al. Front Neuroanat. 2022;16:910427. PMC9218067, F2

Theroles of reactive oxygen species (ROS) in neurodegenerative diseases.The presence of hallmark protein(s) for each neurodegenerativedisease is a common trait, such as Tau and Aβ in AD,α-synuclein in PD, TDP-43, and SOD1 in ALS, and mHTT in HD.(A) In AD, ROS production serves both as a stimulus and aconsequence of activated Nrf2 via PI3K/AKT/GSK3β,p62, p38 MAPK/NF-κB pathways, which is demonstrated toclosely correlates with AD pathogenesis. Besides, ROS induced ADdevelopment through the inhibition of PP2A/CIP2A and the activation of JNK/P53 pathways. Some corresponding drugs are utilized to reverse this and exhibit some initial effects. (B) In PD, ROS also acts as both stimuli and a consequence of activated Nrf2 via PI3K/AKT/GSK3β, DJ-1, and p38 MAPK/NF-κB pathways. Additionally, ROS can activate c/EBPβ/AEP pathway, which leads to dopaminergic neuronal loss and motor disorders. Some drugs are found to reverse the pathology through the above-mentioned pathways. (C) In ALS, the inhibition of GSK3β is reported to activate Nrf2 via PI3K/AKT pathway. SOD1 is an important gene that is relevant to ROS in ALS that inhibits ROS production. ROS activates IκK/p-IκB/NF-κB pathway to inactivate Nrf2. The activation of SOD1 also regulates IGF1R/mTOR pathway to inhibit autophagy which can eliminate misfolded proteins. Rilmenidine is found to reduce autophagy to alleviate ALS development. (D) In HD, mHTT blocks autophagy, and mHTT and the over production of ROS leads to DNA damage to produce ROS through mitochondrial dysfunction, which results in ALS. Metabolic reprogramming can also induce ROS production which leads to ALS. Finally, pridopidine can be found to inhibit mitochondrial dysfunction to reverse this pathology (Created with BioRender.com). AD, Alzheimer’s disease; PD, Parkinson’s disease; HD, Huntington’s disease; ALS, amyotrophic lateral sclerosis; SOD1, Superoxide Dismutase 1; TDP-43, TAR DNA-binding protein 43; Nrf2, Nuclear factor erythroid 2-related factor 2.

Candidate Mus musculus genes, from OCR of the figure and alias matching: App, Amy, 106821731, Igf1r
